# RBM8A (RNA binding motif protein 8A)

Organism: Homo sapiens
Source: PhosphoSitePlus regulatory sites

Modified sites with a known effect (2):
- S166 phosphorylation: RRGGRRRsRSPDRRR | function: molecular association, regulation | process: RNA splicing, altered | protein binding: UPF3B (disrupted); NCBP1 (disrupted); THOC4 (disrupted); TAP (disrupted); RPL22 (disrupted) | note: Phosphorylation is required for release downstream factors.  Phosphorylation interferes with RBM8A's arginine methylation in vitro (by rat PRMT1) and in vivo. | PMID 16100109
- S168 phosphorylation: GGRRRSRsPDRRRR_ | function: molecular association, regulation | process: RNA splicing, altered | protein binding: UPF3B (disrupted); NCBP1 (disrupted); THOC4 (disrupted); TAP (disrupted); RPL22 (disrupted) | note: Phosphorylation is required for release downstream factors.  Phosphorylation interferes with RBM8A's arginine methylation in vitro (by rat PRMT1) and in vivo. | PMID 16100109

Protein type: RNA splicing; RNA-binding; Spliceosome; Translation
UniProt: Q9Y5S9
